Biosynthesis of aspernidgulene A1, aspernidgulene A2, aspernidgulene B1 in Aspergillus nidulans FGSC A4

Organism: Aspergillus nidulans FGSC A4 (NCBI taxon 227321)
Biosynthetic class: PKS
Locus: NT_107014.1, positions 1175678-1189809
Annotation: completeness unknown, quality questionable.

Compounds
- aspernidgulene A1
- aspernidgulene A2
- aspernidgulene B1

Genes, in cluster order
- AN1784.2 (XP_659388.1; 2510 aa, - strand): hypothetical protein. predicted role: biosynthetic; domain order PKS_KS(Iterative-KS) - PKS_AT - PKS_DH - cMT - PKS_KR - PKS_PP
- AN1785.2 (XP_659389.1; 351 aa, + strand): hypothetical protein
- AN1786.2 (XP_659390.1; 475 aa, - strand): hypothetical protein. predicted role: other
- AN1787.2 (XP_659391.1; 552 aa, + strand): hypothetical protein. predicted role: biosynthetic, additional

References: PMID 30302871